Pathway figure: Putative scheme on bisphenol A (BPA) action in adipocyte
Paper: Bisphenol A environmental exposure and the detrimental effects on human metabolic health: is it necessary to revise the risk assessment in vulnerable population?. R. Valentino, et al. J Endocrinol Invest. 2016;39:259-263. PMC4761008, F1

Caption: Putative scheme on bisphenol A (BPA) action in adipocyte. BPA can bind oestrogen receptors and/or TLR/cytokine receptors. BPA may modulate cytokine synthesis by activation of JNK/STAT3/NFkB inflammatory pathway, and by influencing insulin network via IR/AKT down-regulation
